A biochemical reaction

Equation:
2,4-Diamino-6-nitrotoluene + Acetyl-CoA <=> 4-Acetamido-2-amino-6-nitrotoluene + CoA

Compounds:
- CoA (C00010, C21H36N7O16P3S)
- Acetyl-CoA (C00024, C23H38N7O17P3S)
- 2,4-Diamino-6-nitrotoluene (C16396, C7H9N3O2)
- 4-Acetamido-2-amino-6-nitrotoluene (C16420, C9H11N3O3)

Substrate-product pairs:
- CoA / Acetyl-CoA (RC00004)
- 2,4-Diamino-6-nitrotoluene / 4-Acetamido-2-amino-6-nitrotoluene (RC00416)

Pathways:
- Nitrotoluene degradation (map00633)
- Microbial metabolism in diverse environments (map01120)

The reaction described above: acetyl-CoA:2,4-diamino-6-nitrotoluene N-acetyltransferase
KEGG reaction R08036

Enzymes:
- arylamine N-acetyltransferase (EC 2.3.1.5)

Orthologs:
- arylamine N-acetyltransferase (nat, K00622): human NAT2, NAT1
